Ccdc109b: innate immunity interactions
Curated in InnateDB. Organism: Mus musculus.

Ccdc109b interacts with Irf8 (physical association; Ccdc109b dna). chromatin immunoprecipitation array, macrophage, ascites, PMID 21731497